Urocortisol (cpd03253) in ModelSEED biochemistry

formula C21H34O5, charge 0, mass 366.0; SMILES C[C@]12CC[C@@H](O)C[C@H]1CC[C@@H]1[C@@H]2[C@@H](O)C[C@@]2(C)[C@H]1CC[C@]2(O)C(=O)CO; InChIKey AODPIQQILQLWGS-GXBDJPPSSA-N

Synonyms: 5beta-Pregnane-3alpha,11beta,17alpha,21-tetrol-20-one; Tetrahydrocortisol

KEGG C05472; MetaCyc UROCORTISOL

Formed in:
- NAD + Cortol <=> NADH + H+ + Urocortisol (rxn03304, EC 1.1.1.53)
Consumed in:
- NAD + Urocortisol <=> NADH + H+ + 5beta-Pregnane-11beta,17alpha,21-triol-3,20-dione (rxn03302, EC 1.1.1.50)
- NADP + Urocortisol <=> NADPH + H+ + 5beta-Pregnane-11beta,17alpha,21-triol-3,20-dione (rxn03303, EC 1.1.1.50)